MNXR119574: reaction in the MetaNetX namespace

Reaction: 6-[1-hydroxyethyl]-7-methyl-7,8-dihydropterin (MNXM1100828) + 2 5'-deoxyadenosine (MNXM1103313) + 2 7,8-dihydromethanopterin (MNXM3586) + 2 [4Fe-4S](2+) cluster (MNXM732007) + 2 L-methionine (MNXM738804) + Acceptor (MNXM8975) = 2 5,10-methylenetetrahydromethanopterin (MNXM1103747) + 2 S-adenosyl-L-methionine (MNXM1363767) + 2 [4Fe-4S](1+) cluster (MNXM18980) + a reduced two electron carrier (MNXM36) + 6-hydroxymethyl-7,8-dihydropterin (MNXM728662)
Not balanced or not checked.
Compounds:
- 6-[1-hydroxyethyl]-7-methyl-7,8-dihydropterin (MNXM1100828; metacycM:CPD-16953), C9H13N5O2, charge 0, SMILES C[C@@H]1NC2=C(N=C1[C@@H](C)O)C(=O)NC(N)=N2
- 5'-deoxyadenosine (MNXM1103313; chebi:17319), C10H13N5O3, charge 0, SMILES C[C@H]1O[C@@H](N2C=NC3=C2N=CN=C3N)[C@H](O)[C@@H]1O
- 7,8-dihydromethanopterin (MNXM3586; chebi:72788), C30H40N6O16P, charge -3, SMILES C[C@@H]1NC2=C(N=C1[C@@H](C)NC1=CC=C(C[C@H](O)[C@H](O)[C@H](O)CO[C@H]3O[C@H](COP(=O)([O-])O[C@@H](CCC(=O)[O-])C(=O)[O-])[C@@H](O)[C@H]3O)C=C1)C(=O)NC(N)=N2
- [4Fe-4S](2+) cluster (MNXM732007; chebi:33722), H4Fe4S4, charge 2, SMILES [H]S12[Fe]3S4([H])[Fe]1S1([H])[Fe+]2S3([H])[Fe+]41
- L-methionine (MNXM738804; chebi:57844), C5H11NO2S, charge 0, SMILES CSCC[C@H]([NH3+])C(=O)[O-]
- Acceptor (MNXM8975; keggC:C00028)
- 5,10-methylenetetrahydromethanopterin (MNXM1103747; chebi:57818), C31H42N6O16P, charge -3, SMILES C[C@@H]1NC2=C(C(=O)NC(N)=N2)N2CN(C3=CC=C(C[C@H](O)[C@H](O)[C@H](O)CO[C@H]4O[C@H](COP(=O)([O-])O[C@@H](CCC(=O)[O-])C(=O)[O-])[C@@H](O)[C@H]4O)C=C3)[C@H](C)[C@@H]12
- S-adenosyl-L-methionine (MNXM1363767; chebi:59789), C15H23N6O5S, charge 1, SMILES C[S+](CC[C@H]([NH3+])C(=O)[O-])C[C@H]1O[C@@H](N2C=NC3=C2N=CN=C3N)[C@H](O)[C@@H]1O
- [4Fe-4S](1+) cluster (MNXM18980; chebi:33723), H4Fe4S4, charge 1, SMILES [H]S12[Fe]3S4([H])[Fe]1S1([H])[Fe]2S3([H])[Fe+]41
- a reduced two electron carrier (MNXM36; metacycM:Donor-H2), H4*, charge 0, SMILES [H][*]([H])([H])[H]
- 6-hydroxymethyl-7,8-dihydropterin (MNXM728662; chebi:44841), C7H9N5O2, charge 0, SMILES NC1=NC2=C(N=C(CO)CN2)C(=O)N1
EC numbers: 2.1.1

The same reaction in each source database:
- MetaCyc RXN-15732: 2 S-adenosyl-L-methionine + 2 5,10-methylene-tetrahydromethanopterin + 6-(hydroxymethyl)-7,8-dihydropterin + 2 a [4Fe-4S]+1 iron-sulfur cluster + a reduced two electron carrier => 6-[1-hydroxyethyl]-7-methyl-7,8-dihydropterin + 2 5'-deoxyadenosine + 2 L-methionine + 2 7,8-dihydromethanopterin + 2 a [4Fe-4S]+2 iron-sulfur cluster + an oxidized electron carrier
- ModelSEED rxn44185: 2 S-Adenosyl-L-methionine + 6-hydroxymethyl dihydropterin + 2 5,10-Methylenetetrahydromethanopterin + Donor-H2 + 2 Lact-Coa = 2 L-Methionine + 2 5'-Deoxyadenosine + 2 7,8-Dihydromethanopterin + Acceptor + 2 Inactive-lactyl-Coa-dehydratases + 2-amino-6-[1-hydroxyethyl]-7-methyl-7,8-dihydropterin
